Curated chemical-gene interactions, Comparative Toxicogenomics Database
Organism: organism not stated

The compound results in decreased activity of protein:
- ST3GAL1 (PMID 11394903)

Compound: soyasaponin I (MeSH C056684)
